Oxidative phosphorylation in Homo sapiens (part 2 of 3)
Subsystem of Recon3D, a genome-scale metabolic model of Homo sapiens. It holds 10 reactions and 101 genes.

reaction | equation | compartment | EC | gene rule | PMID
(continued) ATP5PF and ATP5MF and ATP5ME and ATP5PB) or (ATP5MG and NSF and ATP5MC1 and ATP5MF and ATP5PD and ATP5PF and ATP5ME and ATP5PB) or (ATP5MG and NSF and ATP5PD and ATP5PF and ATP5MC2 and ATP5PB and ATP5MF and ATP5ME) or (NSF and ATP5MF and ATP5PB and ATP5PD and ATP5PF and ATP5ME and ATP5MC3 and ATP5MG) or (ATP5MG and ATP5MC2 and NSF and ATP5PD and ATP5MF and ATP5PB and ATP5PF and ATP5ME) or (NSF and ATP5MF and ATP5PB and ATP5PD and ATP5ME and ATP5MC3 and ATP5MG and ATP5PF) or (ATP5MC2 and NSF and ATP5PB and ATP5PD and ATP5ME and ATP5MG and ATP5MF and ATP5PF) or (ATP5MC3 and NSF and ATP5MF and ATP5PB and ATP5PD and ATP5ME and ATP5MG and ATP5PF) or (NSF and ATP5PD and ATP5PF and ATP5ME and ATP5MC3 and ATP5PB and ATP5MG and ATP5MF) or (NSF and ATP5PB and ATP5PF and ATP5PD and ATP5ME and ATP5MC3 and ATP5MG and ATP5MF) or (ATP5MG and NSF and ATP5PD and ATP5MF and ATP5PB and ATP5PF and ATP5MC1 and ATP5ME) or (NSF and ATP5MF and ATP5PB and ATP5PD and ATP5MC1 and ATP5ME and ATP5MG and ATP5PF) or (NSF and ATP5MF and ATP5PB and ATP5PD and ATP5ME and ATP5MG and ATP5PF and ATP5MC3) or (ATP5MG and NSF and ATP5PD and ATP5PF and ATP5MC2 and ATP5MF and ATP5ME and ATP5PB) or (ATP5MG and NSF and ATP5MC1 and ATP5MF and ATP5PB and ATP5PD and ATP5PF and ATP5ME) or (ATP5MG and ATP5MC2 and NSF and ATP5PD and ATP5PF and ATP5MF and ATP5ME and ATP5PB) or (NSF and ATP5PB and ATP5PD and ATP5PF and ATP5ME and ATP5MG and ATP5MC2 and ATP5MF) or (ATP5MG and NSF and ATP5PD and ATP5MF and ATP5PF and ATP5MC2 and ATP5PB and ATP5ME) or (ATP5MC3 and NSF and ATP5PD and ATP5ME and ATP5PB and ATP5MG and ATP5MF and ATP5PF) or (ATP5MG and ATP5MC2 and NSF and ATP5PD and ATP5MF and ATP5PF and ATP5PB and ATP5ME) or (NSF and ATP5PB and ATP5PD and ATP5ME and ATP5MG and ATP5MF and ATP5MC3 and ATP5PF) or (ATP5MC2 and NSF and ATP5PB and ATP5PD and ATP5PF and ATP5ME and ATP5MG and ATP5MF) or (ATP5MG and NSF and ATP5PD and ATP5MF and ATP5PF and ATP5MC3 and ATP5ME and ATP5PB) or (NSF and ATP5PB and ATP5PD and ATP5ME and ATP5MG and ATP5PF and ATP5MC3 and ATP5MF) or (ATP5MG and NSF and ATP5PD and ATP5MF and ATP5PB and ATP5PF and ATP5ME and ATP5MC3) or (ATP5MG and NSF and ATP5PD and ATP5MF and ATP5PB and ATP5PF and ATP5ME and ATP5MC3) or (ATP5MC3 and NSF and ATP5PB and ATP5PD and ATP5ME and ATP5MG and ATP5PF and ATP5MF) or (ATP5MC3 and ATP5MG and NSF and ATP5PD and ATP5MF and ATP5PB and ATP5PF and ATP5ME) or (NSF and ATP5PB and ATP5PD and ATP5MC1 and ATP5ME and ATP5MG and ATP5MF and ATP5PF) or (ATP5MG and NSF and ATP5PD and ATP5MF and ATP5MC3 and ATP5PF and ATP5ME and ATP5PB) or (NSF and ATP5PD and ATP5PF and ATP5ME and ATP5MC3 and ATP5PB and ATP5MG and ATP5MF) or (ATP5MG and NSF and ATP5PD and ATP5MF and ATP5PB and ATP5MC3 and ATP5PF and ATP5ME) or (ATP5MG and NSF and ATP5PD and ATP5PF and ATP5MF and ATP5ME and ATP5MC3 and ATP5PB) or (NSF and ATP5PB and ATP5PD and ATP5ME and ATP5MC3 and ATP5MG and ATP5MF and ATP5PF) or (ATP5MG and ATP5MC2 and NSF and ATP5PD and ATP5PB and ATP5PF and ATP5MF and ATP5ME) or (NSF and ATP5PF and ATP5PB and ATP5PD and ATP5MC1 and ATP5ME and ATP5MG and ATP5MF) or (ATP5MC3 and NSF and ATP5PD and ATP5PF and ATP5ME and ATP5PB and ATP5MG and ATP5MF) or (ATP5MG and ATP5MC2 and NSF and ATP5PD and ATP5MF and ATP5PF and ATP5ME and ATP5PB) or (ATP5MG and NSF and ATP5PD and ATP5PB and ATP5MF and ATP5MC3 and ATP5PF and ATP5ME) or (ATP5MG and NSF and ATP5PD and ATP5MF and ATP5PB and ATP5PF and ATP5MC3 and ATP5ME) or (NSF and ATP5PB and ATP5PD and ATP5PF and ATP5ME and ATP5MG and ATP5MC2 and ATP5MF) or (ATP5MG and NSF and ATP5PD and ATP5PB and ATP5MF and ATP5MC2 and ATP5PF and ATP5ME) or (ATP5MC3 and ATP5MG and NSF and ATP5PD and ATP5MF and ATP5PF and ATP5ME and ATP5PB) or (NSF and ATP5MF and ATP5PD and ATP5ME and ATP5PB and ATP5MG and ATP5MC2 and ATP5PF) or (NSF and ATP5PB and ATP5PD and ATP5PF and ATP5MC1 and ATP5ME and ATP5MG and ATP5MF) or (ATP5MC2 and NSF and ATP5MF and ATP5PB and ATP5PD and ATP5ME and ATP5MG and ATP5PF) or (ATP5MC3 and ATP5MG and NSF and ATP5PD and ATP5PB and ATP5PF and ATP5MF and ATP5ME) or (ATP5MC3 and ATP5MG and NSF and ATP5PD and ATP5MF and ATP5PF and ATP5ME and ATP5PB) or (ATP5MG and NSF and ATP5PD and ATP5PB and ATP5MF and ATP5MC1 and ATP5PF and ATP5ME) or (ATP5MG and NSF and ATP5PD and ATP5MF and ATP5MC2 and ATP5PB and ATP5PF and ATP5ME) or (ATP5MG and NSF and ATP5MC1 and ATP5PD and ATP5PB and ATP5MF and ATP5PF and ATP5ME) or (ATP5MC3 and ATP5MG and NSF and ATP5PD and ATP5MF and ATP5PB and ATP5PF and ATP5ME) or (ATP5MG and NSF and ATP5MC1 and ATP5PD and ATP5MF and ATP5PB and ATP5PF and ATP5ME) or (ATP5MG and NSF and ATP5PD and ATP5MF and ATP5PB and ATP5PF and ATP5MC1 and ATP5ME) or (ATP5MG and NSF and ATP5PD and ATP5MF and ATP5PF and ATP5ME and ATP5MC3 and ATP5PB) or (ATP5MC2 and NSF and ATP5PB and ATP5PD and ATP5PF and ATP5ME and ATP5MG and ATP5MF) or (ATP5MG and NSF and ATP5MC1 and ATP5PD and ATP5PB and ATP5MF and ATP5PF and ATP5ME) or (NSF and ATP5MF and ATP5PB and ATP5PD and ATP5ME and ATP5MC3 and ATP5MG and ATP5PF) or (NSF and ATP5PB and ATP5PD and ATP5ME and ATP5MC3 and ATP5MG and ATP5PF and ATP5MF) or (ATP5MG and NSF and ATP5MC1 and ATP5PB and ATP5PD and ATP5PF and ATP5MF and ATP5ME) or (ATP5MC3 and ATP5MG and NSF and ATP5PD and ATP5PB and ATP5PF and ATP5MF and ATP5ME) or (ATP5MG and NSF and ATP5PD and ATP5MF and ATP5PF and ATP5MC1 and ATP5ME and ATP5PB) or (ATP5MG and NSF and ATP5MC1 and ATP5PB and ATP5MF and ATP5PD and ATP5PF and ATP5ME) or (ATP5MC3 and NSF and ATP5MF and ATP5PD and ATP5PF and ATP5ME and ATP5PB and ATP5MG) or (ATP5MG and NSF and ATP5PD and ATP5PB and ATP5PF and ATP5MF and ATP5MC3 and ATP5ME) or (ATP5MG and NSF and ATP5PD and ATP5MF and ATP5PF and ATP5MC1 and ATP5ME and ATP5PB) or (ATP5MG and NSF and ATP5PD and ATP5PB and ATP5MF and ATP5PF and ATP5ME and ATP5MC3) or (ATP5MG and NSF and ATP5PD and ATP5MF and ATP5MC2 and ATP5PF and ATP5ME and ATP5PB) or (NSF and ATP5PB and ATP5PD and ATP5ME and ATP5MG and ATP5MC2 and ATP5MF and ATP5PF) or (NSF and ATP5MF and ATP5PB and ATP5PD and ATP5PF and ATP5ME and ATP5MG and ATP5MC3) or (ATP5MG and NSF and ATP5PD and ATP5PB and ATP5MF and ATP5MC2 and ATP5PF and ATP5ME) or (ATP5MC2 and NSF and ATP5MF and ATP5PB and ATP5PD and ATP5PF and ATP5ME and ATP5MG) or (NSF and ATP5MF and ATP5PB and ATP5PD and ATP5MC1 and ATP5ME and ATP5MG and ATP5PF) or (NSF and ATP5MF and ATP5PF and ATP5PD and ATP5ME and ATP5PB and ATP5MG and ATP5MC2) or (ATP5MG and NSF and ATP5MC1 and ATP5PD and ATP5MF and ATP5PF and ATP5ME and ATP5PB) or (ATP5MG and NSF and ATP5MC1 and ATP5PD and ATP5PF and ATP5MF and ATP5ME and ATP5PB) or (ATP5MG and NSF and ATP5PD and ATP5PF and ATP5MF and ATP5MC1 and ATP5ME and ATP5PB) or (ATP5MG and NSF and ATP5PD and ATP5MF and ATP5MC1 and ATP5PF and ATP5ME and ATP5PB) or (ATP5MG and NSF and ATP5MC1 and ATP5PD and ATP5PF and ATP5MF and ATP5ME and ATP5PB) or (ATP5MC2 and NSF and ATP5PD and ATP5ME and ATP5PB and ATP5MG and ATP5PF and ATP5MF) or (ATP5MG and NSF and ATP5PD and ATP5MF and ATP5PB and ATP5MC1 and ATP5PF and ATP5ME) or (NSF and ATP5PD and ATP5ME and ATP5MC3 and ATP5PB and ATP5MG and ATP5MF and ATP5PF) or (ATP5MG and NSF and ATP5PD and ATP5MF and ATP5PB and ATP5PF and ATP5MC3 and ATP5ME) or (ATP5MG and ATP5MC2 and NSF and ATP5PD and ATP5PB and ATP5MF and ATP5PF and ATP5ME) or (ATP5MG and NSF and ATP5PD and ATP5PB and ATP5MF and ATP5PF and ATP5MC3 and ATP5ME) or (ATP5MG and NSF and ATP5PD and ATP5PF and ATP5MF and ATP5MC3 and ATP5ME and ATP5PB) or (ATP5MG and ATP5MC2 and NSF and ATP5PD and ATP5MF and ATP5PB and ATP5PF and ATP5ME) or (ATP5MC3 and NSF and ATP5MF and ATP5PB and ATP5PD and ATP5PF and ATP5ME and ATP5MG) or (ATP5MG and NSF and ATP5PD and ATP5PB and ATP5PF and ATP5MF and ATP5ME and ATP5MC3) or (ATP5MC3 and NSF and ATP5PB and ATP5PD and ATP5ME and ATP5MG and ATP5MF and ATP5PF) or (ATP5MC3 and ATP5MG and NSF and ATP5PD and ATP5MF and ATP5PB and ATP5PF and ATP5ME) or (ATP5MC2 and NSF and ATP5PD and ATP5ME and ATP5PB and ATP5MG and ATP5MF and ATP5PF) or (NSF and ATP5PB and ATP5PD and ATP5MC1 and ATP5ME and ATP5MG and ATP5PF and ATP5MF) or (NSF and ATP5MF and ATP5PD and ATP5ME and ATP5MC3 and ATP5PB and ATP5MG and ATP5PF) or (ATP5MG and NSF and ATP5PD and ATP5MC2 and ATP5MF and ATP5PF and ATP5ME and ATP5PB) or (NSF and ATP5PF and ATP5PB and ATP5PD and ATP5ME and ATP5MG and ATP5MC3 and ATP5MF) or (ATP5MG and NSF and ATP5PD and ATP5PB and ATP5PF and ATP5MC2 and ATP5MF and ATP5ME) or (ATP5MC3 and ATP5MG and NSF and ATP5PD and ATP5MF and ATP5PF and ATP5ME and ATP5PB) or (ATP5MG and NSF and ATP5MC1 and ATP5MF and ATP5PB and ATP5PD and ATP5PF and ATP5ME) or (ATP5MC3 and ATP5MG and NSF and ATP5PD and ATP5MF and ATP5PF and ATP5ME and ATP5PB) or (ATP5MC3 and NSF and ATP5MF and ATP5PD and ATP5ME and ATP5PB and ATP5MG and ATP5PF) or (ATP5MG and ATP5MC2 and NSF and ATP5PD and ATP5PB and ATP5MF and ATP5PF and ATP5ME) or (NSF and ATP5MF and ATP5PD and ATP5ME and ATP5MC3 and ATP5PB and ATP5MG and ATP5PF) or (NSF and ATP5MF and ATP5PD and ATP5MC1 and ATP5ME and ATP5PB and ATP5MG and ATP5PF) or (NSF and ATP5MF and ATP5PD and ATP5MC1 and ATP5ME and ATP5PB and ATP5MG and ATP5PF) or (NSF and ATP5PB and ATP5PD and ATP5ME and ATP5MG and ATP5MF and ATP5MC3 and ATP5PF) or (ATP5MG and NSF and ATP5PD and ATP5MF and ATP5PF and ATP5PB and ATP5ME and ATP5MC3) or (ATP5MG and NSF and ATP5PD and ATP5MF and ATP5PB and ATP5PF and ATP5ME and ATP5MC3) or (ATP5MG and NSF and ATP5PD and ATP5PB and ATP5MF and ATP5PF and ATP5ME and ATP5MC3) or (NSF and ATP5PB and ATP5PD and ATP5MC1 and ATP5ME and ATP5MG and ATP5MF and ATP5PF) or (ATP5MG and NSF and ATP5MC1 and ATP5PD and ATP5PB and ATP5PF and ATP5MF and ATP5ME) or (ATP5MC2 and NSF and ATP5MF and ATP5PD and ATP5ME and ATP5PB and ATP5MG and ATP5PF) or (NSF and ATP5PB and ATP5PD and ATP5ME and ATP5MC3 and ATP5MG and ATP5MF and ATP5PF) or (ATP5MG and NSF and ATP5PD and ATP5PF and ATP5MF and ATP5PB and ATP5MC1 and ATP5ME) or (NSF and ATP5PB and ATP5PD and ATP5PF and ATP5ME and ATP5MC3 and ATP5MG and ATP5MF) or (NSF and ATP5PD and ATP5ME and ATP5PB and ATP5MG and ATP5MC2 and ATP5MF and ATP5PF) or (NSF and ATP5MF and ATP5PB and ATP5PD and ATP5ME and ATP5MG and ATP5PF and ATP5MC3) or (ATP5MG and ATP5MC2 and NSF and ATP5PD and ATP5MF and ATP5PF and ATP5ME and ATP5PB) or (ATP5MG and NSF and ATP5PD and ATP5PF and ATP5MF and ATP5MC2 and ATP5ME and ATP5PB) or (NSF and ATP5PB and ATP5PD and ATP5MC1 and ATP5ME and ATP5MG and ATP5MF and ATP5PF) or (NSF and ATP5MF and ATP5PB and ATP5PD and ATP5PF and ATP5ME and ATP5MG and ATP5MC2) or (ATP5MG and NSF and ATP5PD and ATP5MF and ATP5PB and ATP5MC3 and ATP5PF and ATP5ME) or (ATP5MC3 and NSF and ATP5PD and ATP5PF and ATP5ME and ATP5PB and ATP5MG and ATP5MF) or (NSF and ATP5MF and ATP5PB and ATP5PD and ATP5PF and ATP5ME and ATP5MC3 and ATP5MG) or (NSF and ATP5MF and ATP5PD and ATP5ME and ATP5PB and ATP5MG and ATP5MC2 and ATP5PF) or (ATP5MG and NSF and ATP5MC1 and ATP5MF and ATP5PD and ATP5PF and ATP5ME and ATP5PB) or (ATP5MG and ATP5MC2 and NSF and ATP5PD and ATP5MF and ATP5PB and ATP5PF and ATP5ME) or (ATP5MG and NSF and ATP5PD and ATP5PB and ATP5MF and ATP5MC3 and ATP5PF and ATP5ME) or (ATP5MG and ATP5MC2 and NSF and ATP5PD and ATP5PB and ATP5PF and ATP5MF and ATP5ME) or (ATP5MC3 and NSF and ATP5PB and ATP5PD and ATP5ME and ATP5MG and ATP5MF and ATP5PF) or (ATP5MG and NSF and ATP5MC1 and ATP5PD and ATP5PB and ATP5MF and ATP5PF and ATP5ME) or (ATP5MG and NSF and ATP5MC1 and ATP5PD and ATP5MF and ATP5PB and ATP5PF and ATP5ME) or (ATP5MG and NSF and ATP5MC1 and ATP5PB and ATP5MF and ATP5PD and ATP5PF and ATP5ME) or (ATP5MG and NSF and ATP5PD and ATP5PB and ATP5MC2 and ATP5PF and ATP5MF and ATP5ME) or (NSF and ATP5PB and ATP5PF and ATP5PD and ATP5ME and ATP5MG and ATP5MC2 and ATP5MF) or (ATP5MC3 and ATP5MG and NSF and ATP5PD and ATP5MF and ATP5PF and ATP5ME and ATP5PB) or (ATP5MC3 and ATP5MG and NSF and ATP5PD and ATP5PB and ATP5MF and ATP5PF and ATP5ME) or (ATP5MG and NSF and ATP5PD and ATP5PF and ATP5PB and ATP5MF and ATP5ME and ATP5MC3) or (ATP5MC2 and NSF and ATP5PF and ATP5PB and ATP5PD and ATP5ME and ATP5MG and ATP5MF) or (NSF and ATP5MF and ATP5PD and ATP5MC1 and ATP5ME and ATP5PB and ATP5MG and ATP5PF) or (ATP5MG and NSF and ATP5MC1 and ATP5MF and ATP5PF and ATP5PB and ATP5PD and ATP5ME) or (NSF and ATP5PF and ATP5PB and ATP5PD and ATP5ME and ATP5MG and ATP5MC2 and ATP5MF) or (ATP5MG and NSF and ATP5MC1 and ATP5PD and ATP5MF and ATP5PF and ATP5ME and ATP5PB) or (ATP5MG and NSF and ATP5PD and ATP5PF and ATP5PB and ATP5MF and ATP5MC1 and ATP5ME) or (ATP5MG and NSF and ATP5MC1 and ATP5PD and ATP5MF and ATP5PB and ATP5PF and ATP5ME) or (ATP5MC3 and ATP5MG and NSF and ATP5PD and ATP5MF and ATP5PF and ATP5ME and ATP5PB) or (ATP5MC3 and ATP5MG and NSF and ATP5PD and ATP5PB and ATP5MF and ATP5PF and ATP5ME) or (ATP5MG and NSF and ATP5PD and ATP5PF and ATP5MF and ATP5MC3 and ATP5ME and ATP5PB) or (NSF and ATP5PB and ATP5PD and ATP5ME and ATP5MC3 and ATP5MG and ATP5MF and ATP5PF) or (ATP5MG and NSF and ATP5PD and ATP5MF and ATP5MC2 and ATP5PF and ATP5ME and ATP5PB) or (ATP5MG and NSF and ATP5MC1 and ATP5PD and ATP5MF and ATP5PB and ATP5PF and ATP5ME) or (ATP5MG and NSF and ATP5MC1 and ATP5PB and ATP5PD and ATP5MF and ATP5PF and ATP5ME) or (ATP5MG and NSF and ATP5PD and ATP5MF and ATP5PF and ATP5ME and ATP5MC3 and ATP5PB) or (ATP5MC3 and ATP5MG and NSF and ATP5PD and ATP5MF and ATP5PF and ATP5ME and ATP5PB) or (ATP5MC2 and NSF and ATP5MF and ATP5PB and ATP5PD and ATP5ME and ATP5MG and ATP5PF) or (NSF and ATP5PD and ATP5ME and ATP5PB and ATP5MG and ATP5MC2 and ATP5PF and ATP5MF) or (ATP5MG and NSF and ATP5PD and ATP5MF and ATP5PF and ATP5MC1 and ATP5ME and ATP5PB) or (ATP5MG and NSF and ATP5MC1 and ATP5PD and ATP5MF and ATP5PF and ATP5ME and ATP5PB) or (ATP5MG and NSF and ATP5PD and ATP5MF and ATP5PF and ATP5ME and ATP5MC3 and ATP5PB) or (ATP5MG and NSF and ATP5PD and ATP5MC2 and ATP5PB and ATP5MF and ATP5PF and ATP5ME) or (ATP5MC3 and NSF and ATP5PB and ATP5PF and ATP5PD and ATP5ME and ATP5MG and ATP5MF) or (ATP5MG and NSF and ATP5MC1 and ATP5PD and ATP5MF and ATP5PF and ATP5ME and ATP5PB) or (ATP5MC3 and NSF and ATP5PB and ATP5PD and ATP5PF and ATP5ME and ATP5MG and ATP5MF) or (ATP5MC2 and NSF and ATP5PD and ATP5ME and ATP5PB and ATP5MG and ATP5PF and ATP5MF) or (ATP5MG and NSF and ATP5PD and ATP5MF and ATP5PB and ATP5PF and ATP5ME and ATP5MC3) or (ATP5MG and NSF and ATP5PD and ATP5MF and ATP5MC2 and ATP5PF and ATP5ME and ATP5PB) or (ATP5MG and ATP5MC2 and NSF and ATP5PD and ATP5MF and ATP5PF and ATP5ME and ATP5PB) or (ATP5MG and NSF and ATP5PD and ATP5MF and ATP5PB and ATP5PF and ATP5MC1 and ATP5ME) or (NSF and ATP5PB and ATP5PD and ATP5PF and ATP5ME and ATP5MG and ATP5MF and ATP5MC3) or (ATP5MG and NSF and ATP5PD and ATP5PB and ATP5MF and ATP5PF and ATP5ME and ATP5MC3) or (ATP5MC2 and NSF and ATP5PF and ATP5PD and ATP5ME and ATP5PB and ATP5MG and ATP5MF) or (NSF and ATP5PB and ATP5PD and ATP5ME and ATP5MC3 and ATP5MG and ATP5PF and ATP5MF) or (ATP5MG and ATP5MC2 and NSF and ATP5PD and ATP5PB and ATP5MF and ATP5PF and ATP5ME) or (ATP5MG and ATP5MC2 and NSF and ATP5PD and ATP5MF and ATP5PB and ATP5PF and ATP5ME) or (ATP5MG and NSF and ATP5PD and ATP5PF and ATP5MF and ATP5MC1 and ATP5ME and ATP5PB) or (ATP5MG and NSF and ATP5MC1 and ATP5PD and ATP5MF and ATP5PF and ATP5ME and ATP5PB) or (ATP5MG and NSF and ATP5MC1 and ATP5MF and ATP5PB and ATP5PD and ATP5PF and ATP5ME) or (NSF and ATP5PB and ATP5PD and ATP5ME and ATP5MG and ATP5PF and ATP5MC3 and ATP5MF) or (ATP5MG and NSF and ATP5MC1 and ATP5PD and ATP5MF and ATP5PB and ATP5PF and ATP5ME) or (NSF and ATP5PD and ATP5ME and ATP5PB and ATP5MG and ATP5MC2 and ATP5PF and ATP5MF) or (ATP5MC3 and ATP5MG and NSF and ATP5PD and ATP5PF and ATP5PB and ATP5MF and ATP5ME) or (ATP5MG and NSF and ATP5MC1 and ATP5PB and ATP5MF and ATP5PD and ATP5PF and ATP5ME) or (NSF and ATP5PB and ATP5PD and ATP5PF and ATP5ME and ATP5MC3 and ATP5MG and ATP5MF) or (NSF and ATP5PF and ATP5PB and ATP5PD and ATP5MC1 and ATP5ME and ATP5MG and ATP5MF) or (ATP5MG and NSF and ATP5PD and ATP5MF and ATP5PB and ATP5PF and ATP5MC2 and ATP5ME) or (ATP5MG and NSF and ATP5PD and ATP5PF and ATP5MF and ATP5PB and ATP5MC3 and ATP5ME) or (ATP5MG and NSF and ATP5PD and ATP5MF and ATP5PB and ATP5PF and ATP5MC3 and ATP5ME) or (NSF and ATP5PD and ATP5PF and ATP5ME and ATP5PB and ATP5MG and ATP5MF and ATP5MC3) or (NSF and ATP5MF and ATP5PD and ATP5ME and ATP5PB and ATP5MG and ATP5MC2 and ATP5PF) or (NSF and ATP5MF and ATP5PF and ATP5PB and ATP5PD and ATP5ME and ATP5MG and ATP5MC3) or (NSF and ATP5PB and ATP5PD and ATP5ME and ATP5MG and ATP5MC2 and ATP5PF and ATP5MF) or (ATP5MC2 and NSF and ATP5MF and ATP5PB and ATP5PD and ATP5ME and ATP5MG and ATP5PF) or (ATP5MC3 and NSF and ATP5PB and ATP5PF and ATP5PD and ATP5ME and ATP5MG and ATP5MF) or (NSF and ATP5PB and ATP5PD and ATP5MC1 and ATP5ME and ATP5MG and ATP5MF and ATP5PF) or (ATP5MG and NSF and ATP5PD and ATP5PB and ATP5PF and ATP5MF and ATP5MC1 and ATP5ME) or (NSF and ATP5PB and ATP5PD and ATP5ME and ATP5MG and ATP5MC2 and ATP5MF and ATP5PF) or (NSF and ATP5MF and ATP5PB and ATP5PD and ATP5MC1 and ATP5ME and ATP5MG and ATP5PF) or (ATP5MG and NSF and ATP5PD and ATP5MF and ATP5PF and ATP5MC3 and ATP5ME and ATP5PB) or (NSF and ATP5PD and ATP5ME and ATP5PB and ATP5MG and ATP5MC2 and ATP5MF and ATP5PF) or (ATP5MG and NSF and ATP5PD and ATP5PB and ATP5PF and ATP5MF and ATP5MC1 and ATP5ME) or (ATP5MG and NSF and ATP5MC1 and ATP5MF and ATP5PB and ATP5PD and ATP5PF and ATP5ME) or (NSF and ATP5MF and ATP5PB and ATP5PD and ATP5ME and ATP5MG and ATP5PF and ATP5MC3) or (NSF and ATP5PB and ATP5PD and ATP5MC1 and ATP5ME and ATP5MG and ATP5MF and ATP5PF) or (ATP5MG and NSF and ATP5MC1 and ATP5MF and ATP5PF and ATP5PD and ATP5ME and ATP5PB) or (ATP5MG and NSF and ATP5PD and ATP5PB and ATP5MC2 and ATP5MF and ATP5PF and ATP5ME) or (NSF and ATP5PB and ATP5PD and ATP5PF and ATP5ME and ATP5MG and ATP5MF and ATP5MC3) or (ATP5MC2 and NSF and ATP5PF and ATP5PD and ATP5ME and ATP5PB and ATP5MG and ATP5MF) or (ATP5MG and NSF and ATP5MC1 and ATP5MF and ATP5PB and ATP5PD and ATP5PF and ATP5ME) or (NSF and ATP5PB and ATP5PD and ATP5ME and ATP5MC3 and ATP5MG and ATP5MF and ATP5PF) or (NSF and ATP5PB and ATP5PD and ATP5MC1 and ATP5ME and ATP5MG and ATP5PF and ATP5MF) or (ATP5MG and NSF and ATP5PD and ATP5MF and ATP5PF and ATP5ME and ATP5MC3 and ATP5PB) or (ATP5MG and NSF and ATP5PD and ATP5MC2 and ATP5MF and ATP5PF and ATP5ME and ATP5PB) or (ATP5MG and NSF and ATP5MC1 and ATP5PD and ATP5MF and ATP5PF and ATP5ME and ATP5PB) or (NSF and ATP5PB and ATP5PD and ATP5ME and ATP5MG and ATP5MC2 and ATP5MF and ATP5PF) or (NSF and ATP5MF and ATP5PF and ATP5PD and ATP5ME and ATP5MC3 and ATP5PB and ATP5MG) or (ATP5MC3 and NSF and ATP5PF and ATP5PB and ATP5PD and ATP5ME and ATP5MG and ATP5MF) or (NSF and ATP5PB and ATP5PD and ATP5ME and ATP5MG and ATP5PF and ATP5MC3 and ATP5MF) or (ATP5MC3 and NSF and ATP5PD and ATP5ME and ATP5PB and ATP5MG and ATP5PF and ATP5MF) or (ATP5MG and NSF and ATP5MC1 and ATP5PD and ATP5MF and ATP5PB and ATP5PF and ATP5ME) or (ATP5MG and ATP5MC2 and NSF and ATP5PD and ATP5PB and ATP5MF and ATP5PF and ATP5ME) or (ATP5MG and ATP5MC2 and NSF and ATP5PD and ATP5MF and ATP5PF and ATP5ME and ATP5PB) or (ATP5MC2 and NSF and ATP5PB and ATP5PD and ATP5ME and ATP5MG and ATP5PF and ATP5MF) or (NSF and ATP5MF and ATP5PF and ATP5PD and ATP5MC1 and ATP5ME and ATP5PB and ATP5MG) or (ATP5MG and NSF and ATP5PD and ATP5MF and ATP5PF and ATP5MC3 and ATP5ME and ATP5PB) or (ATP5MG and ATP5MC2 and NSF and ATP5PD and ATP5MF and ATP5PB and ATP5PF and ATP5ME) or (ATP5MG and ATP5MC2 and NSF and ATP5PD and ATP5PB and ATP5PF and ATP5MF and ATP5ME) or (ATP5MC3 and ATP5MG and NSF and ATP5PD and ATP5PB and ATP5MF and ATP5PF and ATP5ME) or (ATP5MC3 and NSF and ATP5MF and ATP5PB and ATP5PD and ATP5ME and ATP5MG and ATP5PF) or (NSF and ATP5PB and ATP5PD and ATP5ME and ATP5MC3 and ATP5MG and ATP5PF and ATP5MF) or (NSF and ATP5PF and ATP5PD and ATP5ME and ATP5PB and ATP5MG and ATP5MC3 and ATP5MF) or (ATP5MC2 and NSF and ATP5PD and ATP5PF and ATP5ME and ATP5PB and ATP5MG and ATP5MF) or (ATP5MG and NSF and ATP5PD and ATP5MF and ATP5PB and ATP5PF and ATP5MC3 and ATP5ME) or (NSF and ATP5MF and ATP5PB and ATP5PF and ATP5PD and ATP5ME and ATP5MG and ATP5MC3) or (NSF and ATP5PD and ATP5ME and ATP5PB and ATP5MG and ATP5PF and ATP5MC3 and ATP5MF) or (ATP5MG and NSF and ATP5PD and ATP5MF and ATP5PB and ATP5MC1 and ATP5PF and ATP5ME) or (ATP5MC2 and NSF and ATP5MF and ATP5PB and ATP5PD and ATP5ME and ATP5MG and ATP5PF) or (ATP5MG and NSF and ATP5PD and ATP5PB and ATP5MF and ATP5PF and ATP5ME and ATP5MC3) or (NSF and ATP5MF and ATP5PB and ATP5PD and ATP5ME and ATP5MG and ATP5MC2 and ATP5PF) or (NSF and ATP5PB and ATP5PD and ATP5ME and ATP5MG and ATP5MC3 and ATP5MF and ATP5PF) or (ATP5MG and NSF and ATP5PD and ATP5MF and ATP5MC2 and ATP5PB and ATP5PF and ATP5ME) or (ATP5MG and NSF and ATP5PD and ATP5PF and ATP5MF and ATP5MC1 and ATP5ME and ATP5PB) or (ATP5MG and NSF and ATP5MC1 and ATP5PD and ATP5PF and ATP5MF and ATP5PB and ATP5ME) or (NSF and ATP5MF and ATP5PD and ATP5PF and ATP5ME and ATP5MC3 and ATP5PB and ATP5MG) or (ATP5MG and NSF and ATP5MC1 and ATP5PD and ATP5MF and ATP5PB and ATP5PF and ATP5ME) or (ATP5MG and NSF and ATP5PD and ATP5MF and ATP5PB and ATP5PF and ATP5ME and ATP5MC3) or (NSF and ATP5PD and ATP5PF and ATP5ME and ATP5PB and ATP5MG and ATP5MC2 and ATP5MF) or (ATP5MC2 and NSF and ATP5MF and ATP5PD and ATP5ME and ATP5PB and ATP5MG and ATP5PF) or (ATP5MG and NSF and ATP5MC1 and ATP5MF and ATP5PB and ATP5PD and ATP5PF and ATP5ME) or (ATP5MC3 and NSF and ATP5PB and ATP5PD and ATP5ME and ATP5MG and ATP5PF and ATP5MF) or (ATP5MG and NSF and ATP5PD and ATP5PB and ATP5MF and ATP5PF and ATP5ME and ATP5MC3) or (ATP5MG and NSF and ATP5PD and ATP5MF and ATP5MC1 and ATP5PF and ATP5ME and ATP5PB) or (ATP5MG and ATP5MC2 and NSF and ATP5PD and ATP5MF and ATP5PB and ATP5PF and ATP5ME) or (ATP5MG and NSF and ATP5PD and ATP5MF and ATP5PF and ATP5ME and ATP5MC3 and ATP5PB) or (ATP5MC2 and NSF and ATP5PB and ATP5PD and ATP5ME and ATP5MG and ATP5MF and ATP5PF) or (ATP5MC3 and NSF and ATP5PB and ATP5PD and ATP5ME and ATP5MG and ATP5MF and ATP5PF) or (ATP5MC3 and NSF and ATP5MF and ATP5PD and ATP5ME and ATP5PB and ATP5MG and ATP5PF) or (ATP5MG and NSF and ATP5MC1 and ATP5PF and ATP5MF and ATP5PB and ATP5PD and ATP5ME) or (ATP5MG and NSF and ATP5MC1 and ATP5MF and ATP5PD and ATP5PF and ATP5ME and ATP5PB) or (NSF and ATP5MF and ATP5PF and ATP5PB and ATP5PD and ATP5ME and ATP5MC3 and ATP5MG) or (ATP5MG and NSF and ATP5MC1 and ATP5PD and ATP5PB and ATP5PF and ATP5MF and ATP5ME) or (NSF and ATP5PF and ATP5PB and ATP5PD and ATP5ME and ATP5MC3 and ATP5MG and ATP5MF) or (ATP5MG and NSF and ATP5PD and ATP5MC2 and ATP5PB and ATP5PF and ATP5MF and ATP5ME) or (ATP5MG and NSF and ATP5PD and ATP5MF and ATP5PB and ATP5PF and ATP5ME and ATP5MC3) or (ATP5MC3 and NSF and ATP5MF and ATP5PB and ATP5PD and ATP5PF and ATP5ME and ATP5MG) or (NSF and ATP5MF and ATP5PB and ATP5PF and ATP5PD and ATP5ME and ATP5MC3 and ATP5MG) or (ATP5MG and NSF and ATP5PD and ATP5MF and ATP5PB and ATP5PF and ATP5MC3 and ATP5ME) or (ATP5MC3 and ATP5MG and NSF and ATP5PD and ATP5PF and ATP5MF and ATP5ME and ATP5PB) or (ATP5MG and NSF and ATP5PD and ATP5PB and ATP5PF and ATP5MF and ATP5MC1 and ATP5ME) or (NSF and ATP5MF and ATP5PB and ATP5PD and ATP5ME and ATP5MG and ATP5PF and ATP5MC3) or (ATP5MG and NSF and ATP5MC1 and ATP5PD and ATP5PB and ATP5PF and ATP5MF and ATP5ME) or (NSF and ATP5PB and ATP5PD and ATP5PF and ATP5ME and ATP5MG and ATP5MC2 and ATP5MF) or (NSF and ATP5PD and ATP5PF and ATP5MC1 and ATP5ME and ATP5PB and ATP5MG and ATP5MF) or (NSF and ATP5PD and ATP5ME and ATP5PB and ATP5MG and ATP5MC2 and ATP5MF and ATP5PF) or (ATP5MC2 and NSF and ATP5PB and ATP5PD and ATP5ME and ATP5MG and ATP5MF and ATP5PF) or (ATP5MC3 and ATP5MG and NSF and ATP5PD and ATP5MF and ATP5PF and ATP5ME and ATP5PB) or (ATP5MG and NSF and ATP5MC1 and ATP5PB and ATP5PF and ATP5MF and ATP5PD and ATP5ME) or (ATP5MG and NSF and ATP5MC1 and ATP5PD and ATP5MF and ATP5PB and ATP5PF and ATP5ME) or (ATP5MG and NSF and ATP5PD and ATP5PB and ATP5PF and ATP5MF and ATP5MC3 and ATP5ME) or (NSF and ATP5PB and ATP5PD and ATP5ME and ATP5MG and ATP5MC2 and ATP5PF and ATP5MF) or (ATP5MG and NSF and ATP5PD and ATP5MF and ATP5MC2 and ATP5PF and ATP5ME and ATP5PB) or (NSF and ATP5MF and ATP5PB and ATP5PD and ATP5ME and ATP5MC3 and ATP5MG and ATP5PF) or (NSF and ATP5MF and ATP5PD and ATP5ME and ATP5MC3 and ATP5PB and ATP5MG and ATP5PF) or (NSF and ATP5MF and ATP5PF and ATP5PD and ATP5ME and ATP5PB and ATP5MG and ATP5MC3) or (ATP5MG and NSF and ATP5PD and ATP5PB and ATP5PF and ATP5MF and ATP5MC2 and ATP5ME) or (ATP5MC3 and NSF and ATP5PD and ATP5ME and ATP5PB and ATP5MG and ATP5MF and ATP5PF) or (ATP5MG and ATP5MC2 and NSF and ATP5PD and ATP5MF and ATP5PB and ATP5PF and ATP5ME) or (NSF and ATP5PB and ATP5PD and ATP5ME and ATP5MC3 and ATP5MG and ATP5MF and ATP5PF) or (ATP5MG and NSF and ATP5PD and ATP5MF and ATP5MC2 and ATP5PB and ATP5PF and ATP5ME) or (ATP5MC3 and ATP5MG and NSF and ATP5PD and ATP5PB and ATP5PF and ATP5MF and ATP5ME) or (ATP5MC3 and ATP5MG and NSF and ATP5PD and ATP5PF and ATP5MF and ATP5ME and ATP5PB) or (ATP5MG and NSF and ATP5PD and ATP5PB and ATP5MF and ATP5PF and ATP5MC1 and ATP5ME) or (NSF and ATP5PB and ATP5PD and ATP5PF and ATP5MC1 and ATP5ME and ATP5MG and ATP5MF) or (ATP5MC2 and NSF and ATP5PD and ATP5ME and ATP5PB and ATP5MG and ATP5MF and ATP5PF) or (ATP5MC2 and NSF and ATP5MF and ATP5PB and ATP5PD and ATP5ME and ATP5MG and ATP5PF) or (ATP5MG and NSF and ATP5PD and ATP5PB and ATP5MF and ATP5MC1 and ATP5PF and ATP5ME) or (ATP5MG and NSF and ATP5MC1 and ATP5MF and ATP5PB and ATP5PF and ATP5PD and ATP5ME) or (ATP5MC3 and ATP5MG and NSF and ATP5PD and ATP5PF and ATP5MF and ATP5PB and ATP5ME) or (NSF and ATP5PB and ATP5PD and ATP5ME and ATP5MG and ATP5MC2 and ATP5MF and ATP5PF) or (ATP5MC3 and ATP5MG and NSF and ATP5PD and ATP5PB and ATP5PF and ATP5MF and ATP5ME) or (ATP5MG and NSF and ATP5PD and ATP5MF and ATP5PF and ATP5ME and ATP5MC3 and ATP5PB) or (NSF and ATP5PB and ATP5PF and ATP5PD and ATP5MC1 and ATP5ME and ATP5MG and ATP5MF) or (ATP5MG and NSF and ATP5MC1 and ATP5PD and ATP5MF and ATP5PF and ATP5ME and ATP5PB) or (ATP5MG and NSF and ATP5PD and ATP5MF and ATP5PB and ATP5PF and ATP5MC1 and ATP5ME) or (NSF and ATP5MF and ATP5PB and ATP5PD and ATP5MC1 and ATP5ME and ATP5MG and ATP5PF) or (ATP5MG and ATP5MC2 and NSF and ATP5PD and ATP5PB and ATP5MF and ATP5PF and ATP5ME)) and (ATP5PO and ATP5MGL and DMAC2L) | -
NADH2 u10mi | 5 H+ [mitochondria] + NADH [mitochondria] + Ubiquinone-10 [mitochondria] => 4 H+ [inner mitochondrial compartment] + NAD+ [mitochondria] + Ubiquinol-10 [mitochondria] | several | - | (NDUFB9 and NDUFS2 and NDUFS1 and NDUFA6 and NDUFA12 and NDUFB3 and NDUFB4 and NDUFS6 and NDUFC2 and NDUFA3 and NDUFA1 and NDUFS7 and NDUFS8 and NDUFB6 and NDUFC1 and NDUFA10 and NDUFS5 and NDUFB10 and MT-ND3 and TUSC3 and NDUFS3 and MT-ND6 and MT-ND4L and NDUFB1 and NDUFA7 and NDUFV1 and NDUFA5 and MT-ND4 and COXFA4 and NDUFA13 and NDUFB8 and NDUFA9 and NDUFA11 and NDUFB5 and NDUFS4 and NDUFB7 and MT-ND2 and NDUFA2 and NDUFA8 and NDUFB2 and MT-ND1 and NDUFV3 and NDUFAB1 and NDUFV2 and MT-ND5) or (NDUFB9 and NDUFS2 and NDUFS1 and NDUFA12 and NDUFA6 and NDUFB3 and NDUFB4 and NDUFS6 and NDUFA3 and NDUFC2 and NDUFA1 and NDUFS7 and NDUFS8 and TUSC3 and NDUFC1 and NDUFV3 and NDUFA10 and NDUFS5 and NDUFB10 and MT-ND3 and NDUFS3 and MT-ND6 and NDUFB6 and MT-ND4L and NDUFB1 and NDUFA7 and NDUFA5 and NDUFV1 and MT-ND4 and COXFA4 and NDUFA13 and NDUFB8 and NDUFA9 and NDUFA11 and NDUFB5 and NDUFS4 and MT-ND2 and NDUFB7 and NDUFA2 and NDUFA8 and NDUFB2 and NDUFAB1 and MT-ND1 and MT-ND5 and NDUFV2) or (NDUFB9 and NDUFS2 and NDUFS1 and NDUFA12 and NDUFA6 and NDUFB3 and NDUFB4 and NDUFS6 and NDUFC2 and NDUFA3 and NDUFS7 and NDUFA1 and NDUFS8 and TUSC3 and NDUFB6 and NDUFC1 and NDUFA10 and NDUFS5 and NDUFB10 and MT-ND3 and NDUFS3 and MT-ND6 and MT-ND4L and NDUFB1 and NDUFA7 and NDUFA5 and NDUFV1 and MT-ND4 and COXFA4 and NDUFA13 and NDUFB8 and NDUFA9 and NDUFB5 and NDUFA11 and NDUFS4 and MT-ND2 and NDUFB7 and NDUFA2 and NDUFA8 and NDUFB2 and NDUFV3 and NDUFAB1 and MT-ND1 and MT-ND5 and NDUFV2) or (NDUFB9 and NDUFS2 and NDUFS1 and NDUFA6 and NDUFA12 and NDUFB3 and NDUFB4 and NDUFS6 and NDUFC2 and NDUFA3 and NDUFS7 and NDUFA1 and NDUFS8 and NDUFC1 and NDUFA10 and NDUFS5 and MT-ND3 and NDUFB10 and NDUFS3 and TUSC3 and MT-ND6 and NDUFB6 and MT-ND4L and NDUFB1 and NDUFA7 and NDUFV1 and NDUFA5 and MT-ND4 and COXFA4 and NDUFA13 and NDUFB8 and NDUFA9 and NDUFB5 and NDUFA11 and NDUFS4 and NDUFB7 and MT-ND2 and NDUFA2 and NDUFA8 and NDUFB2 and NDUFAB1 and MT-ND1 and NDUFV3 and NDUFV2 and MT-ND5) or (NDUFB9 and NDUFS2 and NDUFS1 and NDUFA12 and NDUFA6 and NDUFB3 and NDUFB4 and NDUFS6 and NDUFA3 and NDUFC2 and NDUFA1 and NDUFS7 and NDUFS8 and NDUFC1 and NDUFV3 and NDUFA10 and NDUFS5 and NDUFB10 and MT-ND3 and NDUFS3 and TUSC3 and MT-ND6 and MT-ND4L and NDUFB6 and NDUFB1 and NDUFA7 and NDUFV1 and NDUFA5 and MT-ND4 and COXFA4 and NDUFA13 and NDUFB8 and NDUFA9 and NDUFA11 and NDUFB5 and NDUFS4 and NDUFB7 and MT-ND2 and NDUFA2 and NDUFA8 and NDUFB2 and NDUFAB1 and MT-ND1 and MT-ND5 and NDUFV2) or (NDUFB9 and NDUFS2 and NDUFS1 and NDUFA12 and NDUFA6 and NDUFB3 and NDUFB4 and NDUFS6 and NDUFA3 and NDUFC2 and NDUFS7 and NDUFA1 and NDUFS8 and NDUFB6 and NDUFC1 and NDUFV3 and NDUFA10 and NDUFS5 and MT-ND3 and NDUFB10 and NDUFS3 and TUSC3 and MT-ND6 and MT-ND4L and NDUFB1 and NDUFA7 and NDUFV1 and NDUFA5 and MT-ND4 and COXFA4 and NDUFA13 and NDUFB8 and NDUFA9 and NDUFA11 and NDUFB5 and NDUFS4 and NDUFB7 and MT-ND2 and NDUFA2 and NDUFA8 and NDUFB2 and MT-ND1 and NDUFAB1 and NDUFV2 and MT-ND5) or (NDUFB9 and NDUFS2 and NDUFS1 and NDUFA6 and NDUFA12 and NDUFB3 and NDUFB4 and NDUFS6 and NDUFC2 and NDUFA3 and NDUFA1 and NDUFS7 and NDUFS8 and TUSC3 and NDUFC1 and NDUFA10 and NDUFS5 and MT-ND3 and NDUFB10 and NDUFS3 and MT-ND6 and NDUFB6 and MT-ND4L and NDUFB1 and NDUFA7 and NDUFV1 and NDUFA5 and MT-ND4 and COXFA4 and NDUFA13 and NDUFB8 and NDUFA9 and NDUFB5 and NDUFA11 and NDUFS4 and NDUFB7 and MT-ND2 and NDUFA2 and NDUFA8 and NDUFB2 and MT-ND1 and NDUFV3 and NDUFAB1 and MT-ND5 and NDUFV2) or (NDUFB9 and NDUFS2 and NDUFS1 and NDUFA6 and NDUFA12 and NDUFB3 and NDUFB4 and NDUFS6 and NDUFC2 and NDUFA3 and NDUFS7 and NDUFA1 and NDUFS8 and TUSC3 and NDUFB6 and NDUFC1 and NDUFV3 and NDUFA10 and NDUFS5 and MT-ND3 and NDUFB10 and NDUFS3 and MT-ND6 and MT-ND4L and NDUFB1 and NDUFA7 and NDUFA5 and NDUFV1 and MT-ND4 and COXFA4 and NDUFA13 and NDUFB8 and NDUFA9 and NDUFB5 and NDUFA11 and NDUFS4 and NDUFB7 and MT-ND2 and NDUFA2 and NDUFA8 and NDUFB2 and NDUFAB1 and MT-ND1 and MT-ND5 and NDUFV2 and NDUFB11) | -
Sn-Glycerol-3-Phosphate: (Acceptor) 2-Oxidoreductase | Glycerol 3-phosphate [cytosol] + Ubiquinone-10 [mitochondria] => Dihydroxyacetone phosphate [cytosol] + Ubiquinol-10 [mitochondria] | several | - | GPD2 | -
CYOOm2i | 4 Ferrocytochrome C [mitochondria] + 8 H+ [mitochondria] + O2 [mitochondria] => 4 Ferricytochrome c [mitochondria] + 2 H2O [mitochondria] + 4 H+ [inner mitochondrial compartment] | several | - | (UQCRC1 and UQCRH and MT-CYB and UQCR11 and UQCR10 and UQCRC2 and CYC1 and UQCRFS1 and UQCRQ and UQCRB and COX6A1 and COX7A2 and COX6B1 and COX7C and COX4I1 and COX7B and COX5B and COX6A2 and COX6C and COX7B2 and COX8A and COX5A and COX8C) or (UQCRC1 and UQCRH and UQCR10 and UQCR11 and MT-CYB and UQCRC2 and UQCRFS1 and CYC1 and UQCRQ and UQCRB and COX6A1 and COX7A2 and COX6B1 and COX7C and COX4I1 and COX7B and COX5B and COX6A2 and COX6C and COX7B2 and COX8A and COX5A and COX8C) | -